Cellular Organization and Cytoskeletal Regulation of the Hippo Signaling Network
Cellular Organization and Cytoskeletal Regulation of the Hippo Signaling Network. Shuguo Sun, et al. Trends Cell Biol. ;26(9):694-704. PMC4993636, F4

Hippo signaling is regulated by levels of F-actin, tension within the actin cytoskeleton, and cell attachments. Several processes that could contribute to these effects have been identified, some of which are illustrated here. In Drosophila, these include 1) inhibition of Merlin-Wts interactions by F-actin, 2) cytoskeletal tension dependent recruitment of Wts into a complex with Jub at adherens junctions, and 3) promotion of Jub-Wts binding by Jnk phosphorylation. In mammals, these include 1) α-catenin-mediated inhibition of Src activation by integrins, 2) activation of MYPT1 by ILK, 3) inhibition of Sav-Lats association through a FAK-Src-PI3K-PDK1 pathway, 4) association of Amot with F-actin, which prevents Amot from associating with YAP/TAZ, 5) increases in F-actin promoted by Rho, 6) activation of YAP through phosphorylation of YAP by Src, and 7) promotion of LATS-LIMD1 binding by Jnk phosphorylation. In most cases potential conservation of these processes between Drosophila and mammals has not yet been investigated.

Possible Drosophila melanogaster genes, matched automatically to the figure's text: rho, Taz, jub, Cat, Fak, Ilk
Possible Homo sapiens genes, matched automatically to the figure's text: RHO, AMOT, LIMD1, CAT, SRC, ILK
Possible Mus musculus genes, matched automatically to the figure's text: Rho, Amot, Limd1, Cat, Src, Ilk
